Relations of Homo sapiens APOC3 in Comparative Toxicogenomics Database, through Pathway Commons
Gene-to-gene relations here were derived automatically, often by joining two papers through a shared chemical. They need not mean that one gene acts on the other.

APOC3 catalyses a step that precedes the step catalysed by AGT [PMID 16003179, 24097064]; LPL [PMID 15910848, 24097064]; PPARD [PMID 24097064, 29289645]; SCARB1 [PMID 16030523, 17533223, 21291703].
APOC3 changes the state of APOA1 [PMID 16030523]; BID [PMID 16030523, 20972769]; GHRL [PMID 15998659, 24097064]; PPY [PMID 15998659, 24097064]; PYY [PMID 15998659, 24097064].
APOC3 controls production of triglyceride [PMID 24097064].
APOC3 has its state changed by ATOX1 [PMID 23896426, 32278528]; ATP7A [PMID 11350187, 14985339, 15467011, 15923132, 21336677, 23345593 and 5 more]; ATP7B [PMID 16549536, 23896426, 24368744, 24522273, 32278528]; CLDN3 [PMID 23053666, 23896426]; CLDN4 [PMID 23053666, 23896426]; CYP2A6 [PMID 11376561, 18212800, 32535746]; IFNA1 [PMID 16568373, 32535746]; IFNA13 [PMID 16568373, 32535746]; IFNG [PMID 16568373, 32535746]; MTHFR [PMID 23896426, 24583748]; SCO1 [PMID 21563821, 23896426]; SCO2 [PMID 21563821, 23345593, 23896426]; SELENBP1 [PMID 23720494, 23896426]; SLC22A6 [PMID 12388633, 32535746]; SLC22A9 [PMID 12388633, 32535746]; SLC31A1 [PMID 23896426, 25594011, 32278528]; SLC31A2 [PMID 23896426, 24522273]; SLC8A1 [PMID 10329968, 23896426]; SMIM1 [PMID 23720494, 23896426]; TNFSF10 [PMID 11750847, 32535746].
APOC3 is affected by (-)-ephedrine [PMID 16324916]; 1-methylphenanthrene [PMID 17690111]; 2,3,7,8-tetrachlorodibenzodioxine [PMID 26238291, 28213091, 32109520]; 5-fluorouracil [PMID 32535746]; Copper; Muraglitazar [PMID 24534255]; N-nitrosodiethylamine [PMID 21527772]; O-methyleugenol [PMID 32234424]; Rosiglitazone [PMID 24534255]; Tesaglitazar [PMID 24534255]; aflatoxin B1 [PMID 20106945, 27153756]; allopurinol [PMID 32535746]; azathioprine [PMID 22623647]; benzo[a]pyrene [PMID 17690111, 19770486, 21632981, 22228805, 22316170, 26238291 and 3 more]; benzo[a]pyrene diol epoxide I [PMID 26238291]; benzo[b]fluoranthene [PMID 17690111]; bezafibrate [PMID 8847480, 9041378, 11164425]; bisphenol A [PMID 30903817]; butanal [PMID 26079696]; caffeine [PMID 16324916]; calcium dichloride [PMID 25824407]; cisplatin [PMID 11099651]; copper(II) sulfate [PMID 19549813]; cyclosporin A [PMID 20106945, 25562108]; dibenz[a,h]anthracene [PMID 17690111].
APOC3 is affected by dibenzo[a,l]pyrene [PMID 17690111]; fenofibrate [PMID 8847480, 10799317, 24752549]; fluoranthene [PMID 17690111]; hydrogen peroxide [PMID 20044591]; indinavir [PMID 32535746]; indometacin [PMID 32535746, 36868495]; linalool [PMID 24752549]; menadione [PMID 20044591]; methylmercury chloride [PMID 23179753]; nickel atom; obeticholic acid [PMID 27939613]; oleic acid [PMID 24534255]; paracetamol [PMID 26690555, 29067470]; pioglitazone [PMID 16324916]; quercetin [PMID 21632981]; rifampicin [PMID 32535746]; sodium arsenite [PMID 29301061, 37668303, 37682722]; sulindac [PMID 32535746]; tetramethylpyrazine [PMID 15520497]; thapsigargin [PMID 32535746]; transplatin [PMID 11099651]; troglitazone [PMID 32535746]; tunicamycin [PMID 32535746]; urethane [PMID 28818685]; valproic acid [PMID 23179753, 25979313, 29154799].